# indol-3-yl-methylglucosinolate hydroxylase
KEGG ortholog K00517
Symbol: CYP81F
EC: 1.14.-.-

## Pathways
- Glucosinolate biosynthesis (map00966)

## Functional classification
- KEGG Orthology (KO) > Brite Hierarchies > Protein families: metabolism > Cytochrome P450
- Cytochrome P450 > Cytochrome P450, plant type > CYP81 family

## Genes in model organisms
- Arabidopsis thaliana (thale cress): CYP81F3, CYP81F4, CYP91A2, CYP81F2
- Synechocystis sp. PCC 6803: cbaB, cyp

## References
- Pfalz M et al. Metabolic engineering in Nicotiana benthamiana reveals key enzyme functions in Arabidopsis indole glucosinolate modification. Plant Cell 23:716-29 (2011) PMID:21317374 [CYP81F1]
